Pathway figure: Our proposed model of KRAS and TP53 oncogenes driving PDAC malignancy via the ARF6–AMAP1 pathway
Paper: ARF6 and AMAP1 are major targets of KRAS and TP53 mutations to promote invasion, PD-L1 dynamics, and immune evasion of pancreatic cancer. Shigeru Hashimoto, et al. Proc Natl Acad Sci U S A. 2019 Aug 27;116(35):17450-17459. PMC6717289, F6
Automatic matches of the figure's words to Homo sapiens gene names (unchecked): KRAS, TP53, PDGFRB, TEAD3, ETV4, MTOR, PDCD4, RAB11B, MVP, ZEB1, ARF6, EIF4E, EPB41L5

Caption: Our proposed model of KRAS and TP53 oncogenes driving PDAC malignancy via the ARF6–AMAP1 pathway. KRAS promotes the 5′-cap–dependent translation of ARF6 and AMAP1 mRNAs, primarily via enhancing the activities of eIF4A and eIF4E, respectively. TP53 facilitates ARF6 activation by RTKs, via enhancing the expression of PDGFR () and MVP (), in which MVP activity is essential to geranylgeranylate RAB11b to transport ARF6 to the plasma membrane for its activation by RTKs (). EPB41L5 is induced during EMT by ZEB1 (). Although TP53 mutations can induce ZEB1 and hence EPB41L5, the molecular basis of this link appears to be complicated in PDACs and is not simply mediated by miRNAs. The ARF6–AMAP1 pathway drives tumor cell motility, in which the interaction of AMAP1 with EPB41L5, PRKD2, and other proteins is necessary to promote intracellular dynamics of β1 integrins and E-cadherin, as well as the cortical actin remodeling (main text). The ARF6–AMAP1 pathway also promotes PD-L1 dynamics and is closely associated with the immune evasion of PDACs, whereas factors linking AMAP1 with PD-L1 and immune evasion are unknown.
